Compound: 9-Carboxy-6-methyl-3,7-dioxononanoyl-CoA
KEGG compound C23021
Also called: 6-Methyl-3,7-dioxodecanedioyl-CoA

## Properties
- Formula: C32H50N7O21P3S
- Exact mass: 993.1993
- Mol weight: 993.76

## Reactions
- (3R)-2-(2-carboxyethyl)-3-methyl-6-oxocyclohex-1-ene-1-carboxyl-CoA + H2O <=> 9-Carboxy-6-methyl-3,7-dioxononanoyl-CoA (R13482, EC 4.1.-.-)
- 9-Carboxy-6-methyl-3,7-dioxononanoyl-CoA + CoA <=> 7-Carboxy-4-methyl-5-oxoheptanoyl-CoA + Acetyl-CoA (R13483, EC 2.3.1.16)

## Pathways
- Steroid degradation (map00984)
- Microbial metabolism in diverse environments (map01120)

## Cross-references
- PubChem: 507530380
